ZNF124 (zinc finger protein 124)
Homo sapiens, CollecTRI2

Regulator class: DNA-binding transcription factor
Content: signed links from curated resources and from text mining of abstracts (ExTRI2); counts in brackets are statements of an increase or a decrease

Targets with no sign in the literature, given a positive sign by the database's default rules (4):
- BCL2 (BCL2 apoptosis regulator): ExTRI2; PMID 31754348
- GCSAML (germinal center associated signaling and motility like): ExTRI2; PMID 29545821
- FOS (Fos proto-oncogene, AP-1 transcription factor subunit): ExTRI2; PMID 31754348
- HIF1A (hypoxia inducible factor 1 subunit alpha): ExTRI2; PMID 31754348
